Pathway figure: Signaling pathways involved in the pathophysiological development of OA, along with their corresponding targeted therapeutic drugs
Paper: Pyroptosis for osteoarthritis treatment: insights into cellular and molecular interactions inflammatory. Minghui Lin, et al. Front Immunol. 2025;16(NA). PMC11996656, F3
Candidate Homo sapiens genes, from OCR of the figure and alias matching: METRNL, SMAD2, STAT1, HMGB1, GSDMD, NLRP3, MTOR, MIR146A, CPEB1, TLR4, TRAF6, OGT, GBP5, CMPK2, TXNIP, IRF1, USP25, MYD88

Caption: The signaling pathways involved in the pathophysiological development of OA, along with their corresponding targeted therapeutic drugs. During OA progression, pyroptosis in articular tissue cells is regulated through multiple molecular targets. Exposure to PAMPs or DAMPs initiates TLR-mediated activation of the NLRP3 inflammasome and Caspase-1. Subsequently, Caspase-1 and Caspase-4/5/11 cleave GSDMD to generate GSDMD-NT that oligomerize on plasma membranes, forming transmembrane pores. This process facilitates the proteolytic maturation and release of pro-inflammatory cytokines IL-1β and IL-18, ultimately triggering pyroptosis. The NLRP3 inflammasome activation is potentiated through ROS accumulation mediated by USP25/TXNIP and miR-665/MyD88 axis, which can be pharmacologically suppressed by pioglitazone and PD184352 via Nrf2/HO-1 signaling. Multiple regulatory pathways including IRF1/GBP5, NEK/OGT, miR-25-3P/CPEB1, miR-155/Smad2, and LKB1/AMPK converge on NLRP3 to modulate CC pyroptosis. Additional modulators such as miR-326/HDAC3/STAT1, Metrnl/PI3K/AKT, TGF-β/Smad2/3 signaling, along with pharmacological agents ursolic acid, loganin, and α-solanine, exert regulatory effects through NF-κB/NLRP3 pathway manipulation. Mechanical and biochemical stimuli demonstrate protective potential: ATP and moderate intensity exercise activate P2X7R ion channels, witch subsequently activate AMPK/mTOR-mediated autophagy for NLRP3 inflammasome component degradation. HMGB1 and AGN regulate FLS pyroptosis through HIF-1α/NLRP3 signaling. Macrophage pyroptosis is modulated by GYY4137 via NF-κB/NLRP3 axis, while pharmacological inhibitors Degrasyn and Ac-YVAD-cmk specifically target NLRP3 and Caspase-1 respectively to suppress this process. (Created with BioGDP.com)
